# alpha-lytic endopeptidase
KEGG ortholog K20136
Symbol: alpha-LP
EC: 3.4.21.12

Functional classification:
  KEGG Orthology (KO) > Brite Hierarchies > Protein families: metabolism > Peptidases and inhibitors
  Enzymes > 3. Hydrolases > 3.4  Acting on peptide bonds (peptidases) > 3.4.21  Serine endopeptidases > 3.4.21.12  alpha-lytic endopeptidase
  Peptidases and inhibitors > Serine peptidases > Family S1: chymotrypsin family

References:
  Epstein DM and Wensink PC. The alpha-lytic protease gene of Lysobacter enzymogenes. The nucleotide sequence predicts a large prepro-peptide with homology to pro-peptides of other chymotrypsin-like enzymes. J Biol Chem 263:16586-90 (1988) PMID:3053694
